3-(Acyloxy)acyl group of bacterial toxin (cpd13376) in ModelSEED biochemistry

formula C54H87N2O25P2R7, charge -4, mass 1234.0; SMILES *CCCCCCCC(O)CC(=O)N[C@H]1[C@@H](OP(=O)([O-])[O-])O[C@H](CO[C@@H]2O[C@H](CO*)[C@@H](OP(=O)([O-])[O-])[C@H](OC(=O)CC(CCCCCCC*)OC(*)=O)[C@H]2NC(=O)CC(CCCCCCC*)OC(*)=O)[C@@H](O)[C@@H]1OC(=O)CC(O)CCCCCCC*

KEGG C11547

Consumed in:
- 2 H2O + 3-(Acyloxy)acyl group of bacterial toxin <=> 2 Carboxylic acid + 3-Hydroxyacyl group of bacterial toxin (rxn06969, EC 3.1.1.77)
- 2 H2O + 3-(Acyloxy)acyl group of bacterial toxin <=> 3-Hydroxyacyl group of bacterial toxin + 2 Fatty acid (rxn39511)